MNXR206576: reaction in the MetaNetX namespace

Reaction: L-dehydroascorbic acid (MNXM1108062) + 11-hydroxy-E4-neuroprostane (MNXM165516) + H2O (WATER) = 11-hydroperoxy-H4-neuroprostane (MNXM1560446) + H(+) (MNXM1) + L-ascorbate (MNXM727871)
Mass and charge balanced.
Compounds:
- L-dehydroascorbic acid (MNXM1108062; chebi:27956), C6H6O6, charge 0, SMILES O=C1O[C@H]([C@@H](O)CO)C(=O)C1=O
- 11-hydroxy-E4-neuroprostane (MNXM165516; biggM:CE6456), C22H31O5, charge -1, SMILES CC/C=C\C/C=C\C/C=C\CC(O)/C=C/[C@H]1C(O)CC(=O)[C@H]1CCC(=O)[O-]
- H2O (WATER; mnx:WATER), H2O, charge 0, SMILES [H]O[H]
- 11-hydroperoxy-H4-neuroprostane (MNXM1560446; vmhM:CE6446), C22H31O6, charge -1, SMILES CC/C=C/C/C=C/C/C=C/CC(/C=C\[C@H]1C2CC(OO2)[C@H]1CCC(=O)[O-])OO
- H(+) (MNXM1; mnx:PROTON), H, charge 1, SMILES [H+]
- L-ascorbate (MNXM727871; chebi:38290), C6H7O6, charge -1, SMILES O=C1O[C@H]([C@@H](O)CO)C([O-])=C1O

The same reaction in each source database:
- VMH RE2868C: h + L-ascorbate + 11-hydroperoxy-H4-neuroprostane => Water + dehydroascorbide(1-) + 11-hydroxy-E4-neuroprostane
